GMP biosynthesis in Bordetella pertussis (strain Tohama I / ATCC BAA-589 / NCTC 13251)

Class: Purine metabolism

Sub-pathway: GMP from XMP (L-Gln route)
Step 1 of 1: GMP synthase [glutamine-hydrolyzing], gene guaA (BP2624), UniProt Q7VVM4, EC 6.3.5.2
  XMP + L-glutamine + ATP + H2O = GMP + L-glutamate + AMP + diphosphate + 2 H(+) [RHEA:11680]
  Function: Catalyzes the synthesis of GMP from XMP.
  Evidence for the pathway: by sequence model
